Possible Homo sapiens genes, matched automatically to the figure's text: FOXP3, MTOR, LEPR, JAK2, STAT3, CD4, SOCS3
Possible Mus musculus genes, matched automatically to the figure's text: Foxp3, Mtor, Lepr, Jak2, Stat3, Cd4, Socs3

Caption: Leptin-dependent regulation of immune homeostasis and function. In a naïve CD4+ T cell, the LEPR-dependent intracellular signaling enhances the differentiation toward pro-inflammatory Th1/Th17 cells while inhibiting the proliferation of FOXP3+ T reg cells. Furthermore, at absent/low levels of leptin the growth and function of Th1/Th17 is impaired, while T reg cells expand more efficiently and release more regulatory-type cytokines. The opposite occurs when leptin levels are aberrantly high and enhance Th1/Th17 differentiation and growth on one side and inhibit T reg cell proliferation on the other. This different cellular response to leptin depends on the different sensitivity of Th1/Th17 and T reg cells to either physiologically fluctuating LEPR-mTOR activation (low/normal leptin) or consistent hyperstimulation of the same pathway (high leptin). The two opposite situations are correlated with either higher susceptibility to infections (low leptin: effector arm inefficient, elevated immune suppression) or enhanced susceptibility to autoimmunity (high leptin: effector arm hyperactive, inefficient immune regulation). Schematic figures were created with images adapted from Smart Servier Medical Art (http://www.servier.fr/servier-medical-art). P, phosphorylated.
Paper: The pleiotropic roles of leptin in metabolism, immunity, and cancer. Paola de Candia, et al. J Exp Med. 2021 May 3;218(5):e20191593. PMC8056770, F1
Pathway figure: Pleiotropic roles of leptin in metabolism, immunity, and cancer
